Pathway figure: EGF signaling pathway generated by the Ingenuity Pathway Analysis (IPA) software
Paper: Comprehensive proteomic analysis of bovine spermatozoa of varying fertility rates and identification of biomarkers associated with fertility. Divyaswetha Peddinti, et al. BMC Syst Biol. 2008;2:19-19. PMC2291030, F3
Possible Homo sapiens genes, matched automatically to the figure's text: EGF, PLCG1, GRB2, STAT3, SRF, ELK1

Caption: EGF signaling pathway generated by the Ingenuity Pathway Analysis (IPA) software. EGF and PDGF signaling pathways were the top two pathways in the top 10 functions/diseases associated with the high fertility spermatozoa (Table 2). Each node represents a protein; proteins in shaded nodes were found in the high fertility spermatozoa dataset (see additional file ) while proteins in clear nodes were not found in the high fertility spermatozoa dataset.
